Reaction: 2,3,5,6-tetrachloro-1,4-benzoquinone (MNXM12994) + NADP(+) (MNXM5) + chloride (MNXM735978) + H2O (WATER) = H(+) (MNXM1) + pentachlorophenol (MNXM2853) + O2 (MNXM735438) + NADPH (MNXM738702)
Mass and charge balanced.
Compounds:
- 2,3,5,6-tetrachloro-1,4-benzoquinone (MNXM12994; chebi:36703), C6Cl4O2, charge 0, SMILES O=C1C(Cl)=C(Cl)C(=O)C(Cl)=C1Cl
- NADP(+) (MNXM5; chebi:58349), C21H25N7O17P3, charge -3, SMILES NC(=O)C1=CC=C[N+]([C@@H]2O[C@H](COP(=O)([O-])OP(=O)([O-])OC[C@H]3O[C@@H](N4C=NC5=C4N=CN=C5N)[C@H](OP(=O)([O-])[O-])[C@@H]3O)[C@@H](O)[C@H]2O)=C1
- chloride (MNXM735978; chebi:17996), Cl, charge -1, SMILES [Cl-]
- H2O (WATER; mnx:WATER), H2O, charge 0, SMILES [H]O[H]
- H(+) (MNXM1; mnx:PROTON), H, charge 1, SMILES [H+]
- pentachlorophenol (MNXM2853; chebi:58217), C6Cl5O, charge -1, SMILES [O-]C1=C(Cl)C(Cl)=C(Cl)C(Cl)=C1Cl
- O2 (MNXM735438; chebi:15379), O2, charge 0, SMILES O=O
- NADPH (MNXM738702; chebi:57783), C21H26N7O17P3, charge -4, SMILES NC(=O)C1=CN([C@@H]2O[C@H](COP(=O)([O-])OP(=O)([O-])OC[C@H]3O[C@@H](N4C=NC5=C4N=CN=C5N)[C@H](OP(=O)([O-])[O-])[C@@H]3O)[C@@H](O)[C@H]2O)C=CC1

The same reaction in each source database:
- KEGG: Pentachlorophenol + Oxygen + NADPH + H+ <=> Chloranil + Cl- + NADP+ + H2O
- MetaCyc: pentachlorophenol + dioxygen + NADPH + H+ => 2,3,5,6-tetrachloro-1,4-benzoquinone + chloride + NADP+ + H2O
- Rhea: pentachlorophenol + NADPH + O2 + H(+) = 2,3,5,6-tetrachloro-1,4-benzoquinone + chloride + NADP(+) + H2O
- ModelSEED: NADPH + O2 + H+ + PCP = H2O + NADP + Cl- + Chloranil

Names: pentachlorophenol,NADPH:oxygen oxidoreductase (hydroxylating, dechloronating); pentachlorophenol monooxygenase
EC numbers: 1.14.13.50 (pentachlorophenol monooxygenase)
Source identifiers: KEGG R03982, MetaCyc PCP4MONO-RXN, Rhea 18685, ModelSEED rxn42249
MetaNetX MNXR148486
